Mercapturic Acid Pathway
Cruciferous Vegetables, Isothiocyanates and Bladder Cancer Prevention. Besma Abbaoui, et al. Mol Nutr Food Res. 2018 Sep;62(18):e1800079-e1800079. PMC6196731, Figure 3

Alkyl isothiocyanates such as sulforaphane (SFN) and erucin (ERN), produced by myrosinase (MYR) action on glucosinolates after decompartmentalization of broccoli and broccoli sprouts (chewing or processing), can be interconverted post-absorption. Either can be scavenged by glutathione (spontaneous or mediated by glutathione S-transferase (GST)) to form a glutathione (GSH) conjugate which is rapidly processed by the mercapturic acid pathway to N-acetyl cysteine isothiocyanate (ITC) which predominates in urine. SFN is used as the example here although ERN is presumably metabolized in the same manner. It is not known whether interconversion occurs between free ITC forms, after conjugation, or from either form.
